DNA-thymidines (cpd36625) in ModelSEED biochemistry

formula C10H12N2O11P2R2, charge -2; SMILES *OP(=O)([O-])OC[C@H]1O[C@@H](n2cc(C)c(=O)[nH]c2=O)C[C@@H]1OP(=O)([O-])O*

Synonyms: a DNA thymidine

MetaCyc DNA-thymidines

Formed in:
- hn + DNA-deoxycytidine-thymidine-dimer <=> DNA-Cytosines + DNA-thymidines (rxn42450)
- hn + DNA-thymidine-deoxycytidine-dimer <=> DNA-Cytosines + DNA-thymidines (rxn43452)
- hn + DNA-thymidine-dimer <=> 2 DNA-thymidines (rxn48141)